Organism: Bordetella bronchiseptica (strain ATCC BAA-588 / NCTC 13252 / RB50) (Alcaligenes bronchisepticus)

Sub-pathway: pyridoxine 5'-phosphate from D-erythrose 4-phosphate
Step 3 of 5: Phosphoserine aminotransferase, gene serC (BB3472), UniProt Q7WGU2, EC 2.6.1.52
  O-phospho-L-serine + 2-oxoglutarate = 3-phosphooxypyruvate + L-glutamate [RHEA:14329]
  4-(phosphooxy)-L-threonine + 2-oxoglutarate = (R)-3-hydroxy-2-oxo-4-phosphooxybutanoate + L-glutamate [RHEA:16573]
  Cofactors: pyridoxal 5'-phosphate
  Location: Cytoplasm
  Function: Catalyzes the reversible conversion of 3-phosphohydroxypyruvate to phosphoserine and of 3-hydroxy-2-oxo-4-phosphonooxybutanoate to phosphohydroxythreonine.
  Evidence for the pathway: by sequence model
Step 5 of 5: Pyridoxine 5'-phosphate synthase, gene pdxJ (BB3346), UniProt Q7WH63, EC 2.6.99.2
  3-amino-2-oxopropyl phosphate + 1-deoxy-D-xylulose 5-phosphate = pyridoxine 5'-phosphate + phosphate + 2 H2O + H(+) [RHEA:15265]
  Location: Cytoplasm
  Function: Catalyzes the complicated ring closure reaction between the two acyclic compounds 1-deoxy-D-xylulose-5-phosphate (DXP) and 3-amino-2-oxopropyl phosphate (1-amino-acetone-3-phosphate or AAP) to form pyridoxine 5'-phosphate (PNP) and inorganic phosphate.
  Evidence for the pathway: by sequence model

Pathway: pyridoxine 5'-phosphate biosynthesis (cofactor biosynthesis) in Bordetella bronchiseptica (strain ATCC BAA-588 / NCTC 13252 / RB50) (Alcaligenes bronchisepticus).
